Ligand: smp-1
Organism: Caenorhabditis elegans
Protein name: Semaphorin-1A

Receptors in cell-cell communication lists:
plx-1: listed by Armingol 2022; Cell migration; secreted; Semaphorin to Plexin (semaphorin receptor); literature supported
plx-2 (Plexin-2): listed by Armingol 2022; Cell migration; secreted; Semaphorin to Plexin (semaphorin receptor); putative based on literature